Glycerol degradation via glycerol kinase pathway in Bacillus anthracis (strain CDC 684 / NRRL 3495)

Class: Polyol metabolism

Sub-pathway: sn-glycerol 3-phosphate from glycerol
Step 1 of 1: Glycerol kinase, gene glpK (BAMEG_3544), UniProt C3LCY4, EC 2.7.1.30
  glycerol + ATP = sn-glycerol 3-phosphate + ADP + H(+) [RHEA:21644]
  Regulation: Activated by phosphorylation and inhibited by fructose 1,6-bisphosphate (FBP).
  Evidence for the pathway: by sequence model
